A biochemical reaction

Equation
Hexadecanal + NADP+ <=> Hexadecenal + NADPH + H+

Compounds
NADPH (C00005, C21H30N7O17P3)
NADP+ (C00006, C21H29N7O17P3)
H+ (C00080, H)
Hexadecanal (C00517, C16H32O)
Hexadecenal (C06123, C16H30O)

Substrate-product pairs
NADPH / NADP+ (RC00001)
Hexadecanal / Hexadecenal (RC00720)

This reaction is hexadecanal:NADP+ delta2-oxidoreductase.
KEGG reaction R02463

Enzymes
2-hexadecenal reductase (EC 1.3.1.27)

Cross-references
RHEA: 12447
